Ectoine biosynthesis in Aliivibrio fischeri (strain ATCC 700601 / ES114) (Vibrio fischeri)

Class: Amine and polyamine biosynthesis

Sub-pathway: L-ectoine from L-aspartate 4-semialdehyde
Step 3 of 3: L-ectoine synthase, gene ectC (VF_A1124), UniProt Q5DYF2, EC 4.2.1.108
  (2S)-4-acetamido-2-aminobutanoate = L-ectoine + H2O [RHEA:17281]
  Function: Catalyzes the circularization of gamma-N-acetyl-alpha,gamma-diaminobutyric acid (ADABA) to ectoine (1,4,5,6-tetrahydro-2-methyl-4-pyrimidine carboxylic acid), which is an excellent osmoprotectant.
  Evidence for the pathway: by sequence model
